# NOL4
Organism: Homo sapiens
Identifier: O94818
Protein name: Nucleolar protein 4

Regulation collected from pathway and interaction resources:
1. hsa-miR-23a-3p targets the mRNA of NOL4 [miRTarBase; PMID 37372085]
2. hsa-miR-23b-3p targets the mRNA of NOL4 [miRTarBase; PMID 37372085]
3. Binding partners, no direction known: CTBP1 [HINT, IntAct, Lit-BM-17; PMID 33961781, 24722188, 25416956, 26186194]; CTBP2 [HPRD, SPIKE; PMID 16189514, 16713569]; MAGEA11 [HPRD, SPIKE; PMID 16189514]; PRMT1 [HPRD, SPIKE; PMID 16169070, 17145710]; SKA3 [HINT, HuRI; PMID 33961781]; SNAPC5 [HPRD, HuRI, SPIKE; PMID 16189514]; TEX9 [HINT, HuRI; PMID 33961781]

Intercellular roles and location: intracellular